# hsa-miR-4703-3p

Organism: Homo sapiens
Source: miRTarBase
Content: experimentally tested microRNA to target interactions; genes are those of the organism named

Weak evidence from HITS-CLIP, PMID 19536157 (1):
RAB10

Weak evidence from HITS-CLIP, PMID 23313552 (6):
- DNAL1 (dynein axonemal light chain 1)
- MAP3K1 (mitogen-activated protein kinase kinase kinase 1)
- MYO1B (myosin IB)
- CTPS1 (CTP synthase 1)
- FBXL18 (F-box and leucine rich repeat protein 18)
- WFDC6 (WAP four-disulfide core domain 6)

Weak evidence from HITS-CLIP, PMID 23824327 (11):
IRGQ, PLCG2, PHAX, AMOTL1, NKX2-1, CCDC93, GORAB, MNT, RBMS3, EFCAB14, SLC25A45

Weak evidence from HITS-CLIP, PMID 27418678 (4):
CCDC170 CLPB GABRB3 PAG1

Weak evidence from PAR-CLIP, PMID 20371350 (10):
- CADM1 (cell adhesion molecule 1)
- SCP2 (sterol carrier protein 2)
- ZNF107 (zinc finger protein 107)
- BACH1 (BTB domain and CNC homolog 1)
- TCERG1 (transcription elongation regulator 1)
- ZNF367 (zinc finger protein 367)
- EIF5AL1 (eukaryotic translation initiation factor 5A like 1)
- HSP90AA1 (heat shock protein 90 alpha family class A member 1)
- ZNF675 (zinc finger protein 675)
- G3BP1 (G3BP stress granule assembly factor 1)

Weak evidence from PAR-CLIP, PMID 21572407 (3):
IGF2BP3, SH3BGRL, SLC9A7

Weak evidence from PAR-CLIP, PMID 22012620 (1):
AP4S1

Weak evidence from PAR-CLIP, PMID 22100165 (1):
- PEX3 (peroxisomal biogenesis factor 3)

Weak evidence from PAR-CLIP, PMID 23446348 (3):
BIRC5 CMPK1 RTL8A

Weak evidence from PAR-CLIP, PMID 23592263 (5):
ALDH9A1, ANKRD46, MAPK1, MRRF, SLC28A1

Weak evidence from PAR-CLIP, PMID 24398324 (1):
- PLEKHF2 (pleckstrin homology and FYVE domain containing 2)

Weak evidence from PAR-CLIP, PMID 27292025 (3):
- ALDOA (aldolase, fructose-bisphosphate A)
- CLDN12 (claudin 12)
- SCYL3 (SCY1 like pseudokinase 3)
